Organism: Clostridia-1
Source: RegPrecise 3
Regulator type: Transcription factor
Regulation mode: repressor
Genomes: Clostridium beijerincki NCIMB 8052 (2 genes); Clostridium acetobutylicum ATCC 824 (6 genes)
Most common sites: ATAGAATCAAATTGATATTAT, TTTGTATCAAAATGATGCTAA, ATAGTTTTAATATGATACAAA, TTAGCTTTATTTTTATACAAA, TTTGTATCATATTGGTACAAA, TTTGTATCAATATAGTACAAA

Regulated gene orthologs, most conserved first:
- nrtR (Nudix-related transcriptional regulator NrtR): 2 of 2 genomes (Cbei_2075, CAC1777)
- prs (Ribose-phosphate pyrophosphokinase (EC 2.7.6.1)): 1 of 2 genomes (Cbei_2076)
- pncA (Nicotinamidase (EC 3.5.1.19)): 1 of 2 genomes (CAC1778)
- pncB (Nicotinate phosphoribosyltransferase (EC 2.4.2.11)): 1 of 2 genomes (CAC1780)
- nadD (Nicotinate-nucleotide adenylyltransferase (EC 2.7.7.18)): 1 of 2 genomes (CAC1781)
- nadE (NAD synthetase (EC 6.3.1.5)): 1 of 2 genomes (CAC1782)

Regulog: NrtR - Clostridia-1
Biological process: NAD biosynthesis
Effector: Adenosine diphosphate ribose
Regulator family: NrtR
